Dizocilpine Maleate
Macaca mulatta, Comparative Toxicogenomics Database, MeSH D016291

Effects on cell and tissue processes:
- Dizocilpine Maleate affects regulation of heart rate, in Heart (PMID 15821432)
